A mathematical model (Drosophila melanogaster)

Compartments: cytoplasm (size 1) GO:0005737; nucleus (size 1) GO:0005634

Species
- PER Protein (unphosphorylated): symbol P0; in cytoplasm; initial 0; UniProt P07663 per
- TIM Protein (unphosphorylated): symbol T0; in cytoplasm; initial 0; UniProt P49021 tim
- PER Protein (mono-phosphorylated): symbol P1; in cytoplasm; initial 0; UniProt P07663 per
- TIM Protein (mono-phosphorylated): symbol T1; in cytoplasm; initial 0; UniProt P49021 tim
- PER Protein (bi-phosphorylated): symbol P2; in cytoplasm; initial 0; UniProt P07663 per
- TIM Protein (bi-phosphorylated): symbol T2; in cytoplasm; initial 0; UniProt P49021 tim
- Cytosolic PER-TIM Complex: symbol CC; in cytoplasm; initial 0; UniProt P49021 tim; UniProt P07663 per
- Nuclear PER-TIM Complex: symbol Cn; in nucleus; initial 0; UniProt P49021 tim; UniProt P07663 per
- PER mRNA: symbol Mp; in cytoplasm; initial 0; CHEBI:33699; KEGG C00046
- TIM mRNA: symbol Mt; in cytoplasm; initial 0; CHEBI:33699; KEGG C00046

Reactions
1. First Phosphorylation of PER: PER Protein (unphosphorylated) => PER Protein (mono-phosphorylated)
   rate = Cell * V_1P * P0 / (K1_P + P0)
   with K1_P = 2, V_1P = 8
   EC 2.7.11.1, GO:0006468
   This phosphorylation is triggered by the protein product of the gene double-time (DBT, DCO_DROME). Not explicitely represented in the model.
2. First Phosphorylation of TIM: TIM Protein (unphosphorylated) => TIM Protein (mono-phosphorylated)
   rate = Cell * V_1T * T0 / (K_1T + T0)
   with K_1T = 2, V_1T = 8
   EC 2.7.11.1, GO:0006468
3. Dephosphorylation of PER (1st P): PER Protein (mono-phosphorylated) => PER Protein (unphosphorylated)
   rate = Cell * V_2P * P1 / (K_2P + P1)
   with K_2P = 2, V_2P = 1
   EC 3.1.3.16, GO:0006470
4. Dephosphorylation of TIM (1st P): TIM Protein (mono-phosphorylated) => TIM Protein (unphosphorylated)
   rate = Cell * V_2T * T1 / (K_2T + T1)
   with K_2T = 2, V_2T = 1
   EC 3.1.3.16, GO:0006470
5. Second Phosphorylation of PER: PER Protein (mono-phosphorylated) => PER Protein (bi-phosphorylated)
   rate = Cell * V_3P * P1 / (K_3P + P1)
   with K_3P = 2, V_3P = 8
   EC 2.7.11.1, GO:0006468
   This phosphorylation is triggered by the protein product of the gene double-time (DBT, DCO_DROME). Not explicitely represented in the model.
6. Second Phosphorylation of TIM: TIM Protein (mono-phosphorylated) => TIM Protein (bi-phosphorylated)
   rate = Cell * V_3T * T1 / (K_3T + T1)
   with K_3T = 2, V_3T = 8
   EC 2.7.11.1, GO:0006468
7. Dephosphorylation of PER (2nd P): PER Protein (bi-phosphorylated) => PER Protein (mono-phosphorylated)
   rate = Cell * V_4P * P2 / (K_4P + P2)
   with K_4P = 2, V_4P = 1
   EC 3.1.3.16, GO:0006470
8. Dephosphorylation of TIM (2nd P): TIM Protein (bi-phosphorylated) => TIM Protein (mono-phosphorylated)
   rate = Cell * V_4T * T2 / (K_4T + T2)
   with K_4T = 2, V_4T = 1
   EC 3.1.3.16, GO:0006470
9. PER degradation: PER Protein (unphosphorylated) => (nothing)
   rate = Cell * k_d * P0
   with k_d = 0.01
   GO:0030163
10. TIM degradation: TIM Protein (unphosphorylated) => (nothing)
   rate = Cell * k_d * T0
   with k_d = 0.01
   GO:0030163
11. PER-1 degradation: PER Protein (mono-phosphorylated) => (nothing)
   rate = Cell * k_d * P1
   with k_d = 0.01
   GO:0030163
12. TIM-1 degradation: TIM Protein (mono-phosphorylated) => (nothing)
   rate = Cell * k_d * T1
   with k_d = 0.01
   GO:0030163
13. PER-2 degradation: PER Protein (bi-phosphorylated) => (nothing)
   rate = Cell * k_d * P2 + Cell * V_dP * P2 / (K_dP + P2)
   with k_d = 0.01, V_dP = 2, K_dP = 0.2
   GO:0030163
14. TIM-2 degradation: TIM Protein (bi-phosphorylated) => (nothing)
   rate = Cell * k_d * T2 + Cell * V_dT * T2 / (K_dT + T2)
   with k_d = 0.01, K_dT = 0.2
   GO:0030163
15. PER-TIM complex formation: PER Protein (bi-phosphorylated) + TIM Protein (bi-phosphorylated) <=> Cytosolic PER-TIM Complex
   rate = Cell * k3 * P2 * T2 - Cell * k4 * CC
   with k3 = 1.2, k4 = 0.6
   GO:0006461
16. PER-TIM complex nucleation: Cytosolic PER-TIM Complex <=> Nuclear PER-TIM Complex
   rate = Cell * k1 * CC - compartment_0000002 * k2 * Cn
   with k1 = 0.6, k2 = 0.2
   GO:0006606
17. PER-TIM complex degradation (cytosol): Cytosolic PER-TIM Complex => (nothing)
   rate = Cell * k_dC * CC
   with k_dC = 0.01
   GO:0030163
18. PER-TIM complex degradation (nuclear): Nuclear PER-TIM Complex => (nothing)
   rate = compartment_0000002 * k_dN * Cn
   with k_dN = 0.01
   GO:0030163
19. PER mRNA production: (nothing) => PER mRNA
   modifier: Nuclear PER-TIM Complex (lowers the rate)
   rate = Cell * v_sP * K_IP^n / (K_IP^n + Cn^n)
   with v_sP = 1, K_IP = 1, n = 4
   GO:0009299, GO:0006355
20. TIM mRNA production: (nothing) => TIM mRNA
   modifier: Nuclear PER-TIM Complex (lowers the rate)
   rate = Cell * V_sT * K_IT^n / (K_IT^n + Cn^n)
   with V_sT = 1, K_IT = 1, n = 4
   GO:0009299, GO:0006355
21. PER production: (nothing) => PER Protein (unphosphorylated)
   modifier: PER mRNA (raises the rate)
   rate = Cell * k_sP * Mp
   with k_sP = 0.9
   GO:0006412
22. TIM production: (nothing) => TIM Protein (unphosphorylated)
   modifier: TIM mRNA (raises the rate)
   rate = Cell * k_sT * Mt
   with k_sT = 0.9
   GO:0006412
23. PER mRNA degradation: PER mRNA => (nothing)
   rate = Cell * k_d * Mp + Cell * V_mP * Mp / (K_mP + Mp)
   with k_d = 0.01, V_mP = 0.7, K_mP = 0.2
   GO:0006402
24. TIM mRNA degradation: TIM mRNA => (nothing)
   rate = Cell * k_d * Mt + Cell * V_mT * Mt / (K_mT + Mt)
   with k_d = 0.01, K_mT = 0.2
   GO:0006402

Rules and equations
- Pt = CC + Cn + P0 + P1 + P2
- Tt = CC + Cn + T0 + T1 + T2

Parameters
V_mT = 0.7; V_dT = 2

This is Leloup1999_CircClock (BioModels BIOMD0000000021).

Organism: Drosophila melanogaster
Publication: PMID 10366496
Annotated as: KEGG dme04710, GO:0042752